Pathway figure: Metabolite quantitative trait loci (mQTL) studies used in this analysis, an example MR analysis and the true causal links and true positives identified in this study
Paper: MR-link-2: pleiotropy robust cis Mendelian randomization validated in three independent reference datasets of causality. Adriaan van der Graaf, et al. Nat Commun. 2025;16(NA). PMC12229666, F3
Text mining of the figure suggests these Homo sapiens genes: HCP5B, LINC01672, IMPA1, BRAP, APRT, MFAP1, GYPC, WDTC1, BRCA2, FANCD2, PSEN1, SULT2A1, POLA1, RRBP1, EIF3A, CD109

Caption: a Chart depicting the metabolites and their mQTLs used in this study. We utilized four mQTL studies whose studied metabolites were harmonized into 1035 consensus metabolites. To create ground truth causal links between these metabolites, we used three pathway definitions. Overlapping mQTL studies with the metabolite databases resulted in 266 metabolite measurements across studies. Metabolites can be measured in multiple studies, leading to 154 unique measured metabolites. In Mendelian randomization (MR), an exposure (a substrate in a reaction) needs to have at least one mQTL available, resulting in 193 (126 unique) metabolites with at least one SNP (P /documentclass[12pt]{minimal} /usepackage{amsmath} /usepackage{wasysym} /usepackage{amsfonts} /usepackage{amssymb} /usepackage{amsbsy} /usepackage{mathrsfs} /usepackage{upgreek} /setlength{/oddsidemargin}{-69pt} /begin{document}$$/le {5/cdot 10}^{-8}$$/end{document}≤5⋅10−8). This is not a requirement when the metabolite is the outcome. b Example MR result for the reaction between leucine and 4-methyl-2-oxopentanoate (supported by three databases). Leucine has genetic associations in 3 out of 4 mQTL studies where it was measured. We use SNPs in the associated regions for leucine as instruments to estimate the causal effect of leucine on 4-methyl-2-oxopentanoate. For brevity, causal estimates are only shown when the outcome is measured in Shin et al. All regional causal estimates (round circles) can be meta-analyzed into a weighted estimate (large diamond) for a joint causal estimate. c The ground truth positive causal relationships between metabolites extracted from 3 databases, containing 287 reactions across 154 metabolites. Causal estimates outside the pathway definitions are not shown. The size of the nodes represents the number of measurements. Arrow width represents the occurrence of the reaction in the metabolic pathway definitions. The color denotes if a reaction was found or not. Green: The reaction was Bonferroni significant (P < 1.0 × 10−6) for MR-link-2 in at least one study combination when meta analyzing the estimates across the reaction (the weighted estimate from panel b). Grey: The reaction was not Bonferroni significant for MR-link-2. Pink: The substrate in the reaction does not have associated regions, meaning that there is no data for causal estimation
